Curated chemical-gene interactions, Comparative Toxicogenomics Database
Organism: Mus musculus

Interactions in context:
- ABCG2 protein affects the transport of the compound (PMID 18322075)
- the compound affects the reaction [perfluorooctanoic acid results in increased expression of ATF4 protein] (PMID 32578922)
- the compound inhibits the reaction [Thapsigargin results in increased expression of ATF4 protein] (PMID 32578922)
- the compound promotes the reaction [Thapsigargin results in increased expression of ATF4 mRNA] (PMID 32578922)
- the compound inhibits the reaction [Halothane results in increased expression of BAX mRNA] (PMID 32795494)
- the compound inhibits the reaction [Halothane results in increased expression of BCL2L11 mRNA] (PMID 32795494)
- the compound inhibits the reaction [Oxygen deficiency results in increased secretion of BDNF protein] (PMID 16553631)
- the compound inhibits the reaction [Halothane results in increased expression of CXCL2 mRNA] (PMID 32795494)
- the compound inhibits the reaction [Halothane results in increased expression of DDIT3 mRNA] (PMID 32795494)
- the compound promotes the reaction [perfluorooctanoic acid results in increased expression of DDIT3 mRNA] (PMID 32578922)
- the compound promotes the reaction [perfluorooctanoic acid results in increased expression of DDIT3 protein] (PMID 32578922)
- the compound inhibits the reaction [Halothane results in increased expression of FKBP1A mRNA] (PMID 32795494)
- the compound inhibits the reaction [Halothane results in increased expression of FKBP1B mRNA] (PMID 32795494)
- the compound inhibits the reaction [Halothane results in increased expression of GPT protein] (PMID 32795494)
- the compound inhibits the reaction [Halothane results in increased expression of HMOX1 mRNA] (PMID 32795494)
- the compound inhibits the reaction [Halothane results in increased expression of HOMER1 mRNA] (PMID 32795494)
- the compound inhibits the reaction [taurolithocholic acid 3-sulfate results in increased expression of IFNG mRNA] (PMID 22517774)
- the compound inhibits the reaction [Halothane results in increased expression of IL1B mRNA] (PMID 32795494)
- the compound inhibits the reaction [taurolithocholic acid 3-sulfate results in increased expression of IL6 mRNA] (PMID 22517774)
- the compound inhibits the reaction [KCNJ11 protein mutant form results in increased abundance of Calcium] (PMID 17189350)
- the compound inhibits the reaction [Halothane results in increased expression of LY6G mRNA] (PMID 32795494)
- the compound inhibits the reaction [Halothane results in increased expression of S100A8 mRNA] (PMID 32795494)
- the compound inhibits the reaction [Halothane results in increased expression of S100A9 mRNA] (PMID 32795494)
- the compound inhibits the reaction [8-Bromo Cyclic Adenosine Monophosphate results in increased expression of STAR mRNA] (PMID 23183170)
- the compound inhibits the reaction [Halothane results in increased expression of TNF mRNA] (PMID 32795494)
- the compound inhibits the reaction [Halothane results in increased expression of VCAM1 mRNA] (PMID 32795494)
- the compound inhibits the reaction [perfluorooctanoic acid results in increased expression of XBP1 mRNA alternative form] (PMID 32578922)
- the compound inhibits the reaction [Thapsigargin results in increased expression of XBP1 mRNA alternative form] (PMID 32578922)

Effects on cell and tissue processes:
- the compound inhibits the reaction [[9-cis-retinal results in increased cellular response to high light intensity] which results in increased cell death], in Photoreceptor Cells, Cell Line (PMID 24519941)
- [Halothane co-treated with the compound] affects glutathione metabolic process, in Liver (PMID 32795494)
- [[Halothane co-treated with the compound] affects glutathione metabolic process] which results in increased abundance of Glutathione Disulfide, in Liver (PMID 32795494)
- the compound inhibits the reaction [Halothane results in increased neutrophil migration], in Liver (PMID 32795494)
- the compound inhibits the reaction [Caffeine results in increased positive regulation of cytosolic calcium ion concentration], in Muscle, Skeletal, Myoblasts, Cell Line (PMID 28298333)

Compound: Dantrolene (MeSH D003620)
